Reaction: L-histidine + 4-aminobutanoate + ATP = H(+) + ADP + L-homocarnosine + phosphate
Mass and charge balanced.
Compounds:
- L-histidine (MNXM1107769; chebi:57595), C6H9N3O2, charge 0, SMILES [NH3+][C@@H](CC1=CNC=N1)C(=O)[O-]
- 4-aminobutanoate (MNXM192; chebi:59888), C4H9NO2, charge 0, SMILES [NH3+]CCCC(=O)[O-]
- ATP (MNXM3; chebi:30616), C10H12N5O13P3, charge -4, SMILES NC1=NC=NC2=C1N=CN2[C@@H]1O[C@H](COP(=O)([O-])OP(=O)([O-])OP(=O)([O-])[O-])[C@@H](O)[C@H]1O
- H(+) (MNXM1; mnx:PROTON), H, charge 1, SMILES [H+]
- ADP (MNXM40333; chebi:456216), C10H12N5O10P2, charge -3, SMILES NC1=NC=NC2=C1N=CN2[C@@H]1O[C@H](COP(=O)([O-])OP(=O)([O-])[O-])[C@@H](O)[C@H]1O
- L-homocarnosine (MNXM56612; chebi:143075), C10H16N4O3, charge 0, SMILES [NH3+]CCCC(=O)N[C@@H](CC1=CNC=N1)C(=O)[O-]
- phosphate (MNXM9; chebi:43474), HO4P, charge -2, SMILES [H]OP(=O)([O-])[O-]

The same reaction in each source database:
- KEGG: ATP + L-Histidine + 4-Aminobutanoate <=> ADP + Orthophosphate + Homocarnosine
- MetaCyc: 4-aminobutanoate + L-histidine + ATP => H+ + homocarnosine + ADP + phosphate
- Rhea: 4-aminobutanoate + L-histidine + ATP = L-homocarnosine + ADP + phosphate + H(+)
- ModelSEED: ATP + L-Histidine + GABA = ADP + Phosphate + H+ + Homocarnosine

Names: L-histidine:4-aminobutanoate ligase (ADP-forming); RXN-11222.c; carnosine synthase
EC numbers: 6.3.2.11 (carnosine synthase)
Source identifiers: KEGG R01991, MetaCyc RXN-11222, Rhea 59568, ModelSEED rxn21501
MetaNetX MNXR107263
